Rhod: innate immunity interactions
Curated in InnateDB. Organism: Mus musculus.

Rhod physically interacts with Map3k4 (physical interaction). gst pull down, fibroblast, kidney, PMID 9305638